Caption: Metabolic diversity observed in naphthalene and Carbaryl degradation pathways from various soil bacterial isolates. Abbreviations are: NDO, naphthalene 1,2-dioxygenase; CH, Carbaryl hydrolase; 1NH, 1-naphthol 2-hydroxylase; S1H, salicylate 1-monoocxygenase; S5H, salicylate 5-hydroxylase; C12DO, catechol 1,2-dioxygenase; C23DO, catechol 2,3-dioxygenase; GDO, gentisate 1,2-dioxygenase. ortho and meta pathway indicates the mode of aromatic ring-cleavage by these enzymes.
Paper: Variability in Assembly of Degradation Operons for Naphthalene and its derivative, Carbaryl, Suggests Mobilization through Horizontal Gene Transfer. Prashant S. Phale, et al. Genes (Basel). 2019 Aug;10(8):569. PMC6723655, F2
Pathway figure: Metabolic diversity observed in naphthalene and Carbaryl degradation pathways from various soil bacterial isolates
